Organism: Saccharomyces cerevisiae S288C
Location: Membrane; Multi-pass membrane protein
General function: Involved in nucleobase transmembrane transporter activity
Specific function: High-affinity transport of uridine

Metabolites
Uridine; hydron

Gene Ontology
Component: cell part; membrane
Function: transporter activity; transmembrane transporter activity; substrate-specific transmembrane transporter activity; nucleobase, nucleoside, nucleotide and nucleic acid transmembrane transporter activity; nucleobase transmembrane transporter activity
Process: nucleobase, nucleoside, nucleotide and nucleic acid transport; transmembrane transport; establishment of localization; transport

References
PMID 7871888, PMID 7813418, PMID 9485596, PMID 10827169, PMID 16847258, PMID 17330950, PMID 18407956

Protein: Uridine permease (FUI1, YBL042C, UniProt P38196)